ITGB3: pathway-derived functional interactions
Reactome functional interaction network. Organism: Homo sapiens.

ITGB3 acts on [activation, same complex, shared input] CRK, PTK2B, RHOA, SYK.
ITGB3 acts on [activation, same complex] GIT1, PXN.
ITGB3 acts on [activation] CDKN1B, IGF1, IGF1R, ILK, IRS1, MAP3K1, MAP3K14, MAPK1, MAPK3, PI4KA, PI4KB, PIK3C2A, PIK3CA, PIK3R1, VAV3.
ITGB3 acts on [catalysis, same complex, shared input] HSP90AA1.
ITGB3 acts on and is acted on by [activation, catalysis, same complex, shared input] PTK2, SRC.
ITGB3 acts on and is acted on by [activation, catalysis] AKT1, PTPN1.
ITGB3 acts on and is acted on by [catalysis, same complex, shared input] KDR, VEGFA.
ITGB3 acts on and is acted on by [catalysis] SHB.
ITGB3 is acted on by [activation, same complex, same reaction, shared input] VTN.
ITGB3 is acted on by [activation, same reaction] FGF2.
ITGB3 is acted on by [activation] CSF1, LRP1.
ITGB3 is acted on by [catalysis] PDPK1.
ITGB3 is acted on by [expression control] ETS1, HOXA10, HOXD3.
ITGB3 is functionally linked, without direction, to [activation, inhibition] ARF6.
ITGB3 is functionally linked, without direction, to [same complex, same reaction, shared input] F11R, FN1, ITGA2B.
ITGB3 is functionally linked, without direction, to [same complex, shared input] ADGRA2, ANGPTL3, APBB1IP, BCAR1, CBL, CCN1, CD47, COL18A1, COL1A1, COL1A2, COL4A1, COL4A2, COL4A3, COL4A4, COL4A5, COL4A6, COMP, CSF1R, CSK, DMP1, EDIL3, FBN1, FGA, FGB, FGG, GRB2, HMGB1, IBSP, L1CAM, LAMA4, LAMB1, LAMC1, LTBP1, MFGE8, NCL, PDGFB, PDGFRB, PECAM1, PLAU, PLAUR, PVR, RAP1A, RAP1B, ROCK1, SDC1, SDC4, SERPINE1, SHC1, SOS1, SPHK1, SPP1, TGFB1, TGFB3, TGFBI, TGFBR2, THBS1, THY1, TLN1, TNC, VWF.
ITGB3 is functionally linked, without direction, to [same complex] ITGAV, VCL.
ITGB3 is functionally linked, without direction, to [same reaction] AFDN, ANXA2, CAPN1, ITGA5, ITGB1, NECTIN1, NECTIN3.
ITGB3 is functionally linked, without direction, to [shared input] CASP8.